CPA6 (Homo sapiens): relations recorded in Comparative Toxicogenomics Database

CPA6 is affected by Aflatoxin B2 alpha [PMID 30157460]; Arsenic [PMID 25304211]; N(alpha)-methyl-L-tryptophan [PMID 31054353]; aflatoxin B1 [PMID 22100608]; all-trans-retinoic acid [PMID 33167477]; benzo[a]pyrene [PMID 20064835, 20106945, 21632981, 27901495]; bisphenol A [PMID 31601247]; fulvestrant [PMID 31601247]; paracetamol [PMID 29067470]; phenethyl isothiocyanate [PMID 26678675]; quinolin-8-ol [PMID 21632981]; temozolomide [PMID 31758290]; urethane [PMID 28818685].